Tetrahydrofolate biosynthesis in Aquifex aeolicus (strain VF5)

Class: Cofactor biosynthesis

Sub-pathway: 2-amino-4-hydroxy-6-hydroxymethyl-7,8-dihydropteridine diphosphate from 7,8-dihydroneopterin triphosphate
Step 4 of 4: 2-amino-4-hydroxy-6-hydroxymethyldihydropteridine pyrophosphokinase, gene folK (aq_162), UniProt O66550, EC 2.7.6.3
  6-hydroxymethyl-7,8-dihydropterin + ATP = (7,8-dihydropterin-6-yl)methyl diphosphate + AMP + H(+) [RHEA:11412]
  Evidence for the pathway: by similarity
